A KEGG ortholog group

## Pathways
* Human cytomegalovirus infection (map05163)

## Networks
* Human cytomegalovirus (HCMV) (nt06167)
* Apoptosis (nt06524)
* HCMV UL37x1 to crosstalk between extrinsic and intrinsic apoptotic pathways (N00426)

## Functional classification
* KEGG Orthology (KO) > Brite Hierarchies > Viral protein families > Viral proteins
* Viral proteins > dsDNA viruses > Human cytomegalovirus (Human herpesvirus 5)

This ortholog is UL37 HCMV immediate early glycoprotein.
KEGG ortholog K22789
Symbol: UL37

## References
* Bozidis P et al. Trafficking of UL37 proteins into mitochondrion-associated membranes during permissive human cytomegalovirus infection. J Virol 84:7898-903 (2010) doi:10.1128/JVI.00885-10
